# Vesicular glutamate transporter 2 (gene SLC17A6, UniProt A6QLI1, BMDBP02287)

Organism: Bos taurus
Type: enzyme
General function: Carbohydrate transport and metabolism
Specific function: Mediates the uptake of glutamate into synaptic vesicles at presynaptic nerve terminals of excitatory neural cells. May also mediate the transport of inorganic phosphate (By similarity).

## Associated metabolites
Sodium

## Pathways
Amino Sugar Metabolism (SMP0087175)